Pyruvate metabolism ( Pyruvate metabolism )

Organism: Homo sapiens
Source: INOH (Pathway Commons 12) MI0031613; GO: pyruvate metabolic process (GO:0006090)

Child pathways:
- NAD+ + Acetaldehyde + H2O = NADH + Acetic acid ( Pyruvate metabolism ) (followed by: )
- (R)-S-Lactoyl-glutathione = Glutathione + Methyl-glyoxal ( Pyruvate metabolism ) (followed by: )
- Acetyl-CoA + Dihydro-lipoamide = CoA + 6-S-Acetyl-dihydro-lipoamide ( Pyruvate metabolism ) (followed by: )
- Malonyl-CoA = Acetyl-CoA + CO2 ( Pyruvate metabolism )
- NAD+ + Dihydro-lipoamide = NADH + Lipoamide ( Pyruvate metabolism )
- NAD+ + (S)-Malic acid = NADH + Pyruvic acid + CO2 ( Pyruvate metabolism )
- NAD+ + (S)-Lactic acid = NADH + Pyruvic acid ( Pyruvate metabolism )
- Pyruvic acid + Enzyme N6-(lipoyl)lysine = [dihydrolipoyllysine-residue acetyltransferase] S-acetyldihydrolipoyllysine + CO2 ( Pyruvate metabolism )
- NAD+ + (S)-Malic acid = NADH + Pyruvic acid + CO2 ( Pyruvate metabolism )
- NAD+ + (R)-Lactic acid = NADH + Pyruvic acid ( Pyruvate metabolism )

Steps, following the curated links (steps without a link are placed after those that make their inputs):

(1) Ligation
Inputs: CoA + ATP + Acetic acid
Outputs: Pyrophosphate + AMP + Acetyl-CoA
Location: cell
Catalyst: ACAS2 (ACSS2)
Where:
  CoA = coenzyme A
Next: step 3

(2) Hydrolysis
Inputs: (R)-S-Lactoyl-glutathione + H2O
Outputs: (R)-Lactic acid + Glutathione
Location: cell
Catalyst: HAGH | HAGHL

(3) Ligation
Inputs: CO2 + ATP + Acetyl-CoA + H2O
Outputs: Orthophosphate + Malonyl-CoA + 2 ADP
Location: cell
Catalyst: ACACB | ACACA

(4) Hydrolysis
Inputs: Acetyl phosphate + H2O
Outputs: Acetic acid + Orthophosphate
Location: cell
Catalyst: ACYP2 | ACYP1
Where:
  Acetyl phosphate = acetyl dihydrogen phosphate

Participating genes (sub-pathways included) (30): ACACA, ACACB, ACSS2, ACYP1, ACYP2, ALDH1A1, ALDH1A2, ALDH1B1, ALDH2, ALDH3A2, ALDH7A1, ALDH9A1, DLAT, DLD, GLO1, HAGH, HAGHL, LDHA, LDHAL6B, LDHB, LDHC, LDHD, ME1, ME2, ME3, MLYCD, PDHA1, PDHA2, PDHB, PDHX